Source: MetaCyc pathway diagram

Processes:
1. ATP + D-gluconate => ADP + H+ + D-gluconate 6-phosphate
   catalysed by: gluconate kinase; GntK; C9orf103; IdnK

This is the pathway D-gluconate degradation

Identifier: GLUCONSUPER-PWY
